NTRK1: innate immunity interactions
Curated in InnateDB. Organism: Homo sapiens.

PTPN1 physically interacts with NTRK1 (physical interaction). peptide array, PMID 12237455; filter binding, PMID 12237455; unspecified method, PMID 12237455
SQSTM1 physically interacts with NTRK1 (physical interaction). coimmunoprecipitation, kidney cell line, PMID 12471037